# CARMIL2
Organism: Homo sapiens
Identifier: Q6F5E8
Protein name: Capping protein, Arp2/3 and myosin-I linker protein 2

Regulation collected from pathway and interaction resources:
Binding partners, no direction known: CAPZB [ELM, HINT; PMID 26412145, 26466680, 33961781, 35271311]

Intercellular roles and location: intracellular, plasma membrane